Type: natural product

Targets:
1. calcium/calmodulin-dependent protein kinase II beta subunit [CAMK2B] (inhibitor, inhibition; pIC50 10.0; human; PMID 19397322)
2. death associated protein kinase 1 [DAPK1] (inhibitor, inhibition; pIC50 9.3; human; PMID 19397322)
3. homeodomain interacting protein kinase 1 [HIPK1] (inhibitor, inhibition; pIC50 5.6; human; PMID 19397322)
4. large tumor suppressor kinase 1 [LATS1] (inhibitor, inhibition; pIC50 7.9; human; PMID 30384048)
5. large tumor suppressor kinase 1 [LATS1] (inhibitor, inhibition; pKd 7.4; human; PMID 22037378)
6. large tumor suppressor kinase 2 [LATS2] (inhibitor, inhibition; pIC50 8.4; human; PMID 30384048)
7. large tumor suppressor kinase 2 [LATS2] (inhibitor, inhibition; pKd 7.8; human; PMID 22037378)
8. mitogen-activated protein kinase kinase 4 [MAP2K4] (inhibitor, inhibition; pIC50 9.0; human; PMID 12166950)
9. mitogen-activated protein kinase kinase 6 [MAP2K6] (inhibitor, inhibition; pIC50 9.0; human; PMID 12166950)
10. M1 receptor [CHRM1] (allosteric modulator, positive; pKd 5.9; human; PMID 10860942)
11. M2 receptor [CHRM2] (allosteric modulator, positive; pKd 5.1; human; PMID 10860942)
12. M4 receptor [CHRM4] (allosteric modulator, neutral; pKd 5.3; human; PMID 10860942)
13. p21 (RAC1) activated kinase 2 [PAK2] (inhibitor, inhibition; pIC50 9.0; human; PMID 19397322)
14. phosphorylase kinase catalytic subunit gamma 2 [PHKG2] (inhibitor, inhibition; pIC50 10.0; human; PMID 19397322)
15. protein kinase, cAMP-dependent, catalytic, beta subunit [PRKACB] (inhibitor, inhibition; pIC50 7.5; human; PMID 21435888)
16. protein kinase C iota [PRKCI] (inhibitor, inhibition; pIC50 6.5; human; PMID 17875639)
17. protein kinase N1 [PKN1] (inhibitor, inhibition; pIC50 9.0; human; PMID 19397322)
18. serine/threonine kinase 3 [STK3] (inhibitor, inhibition; pIC50 9.4; human; PMID 19397322)
19. TRAF2 and NCK interacting kinase [TNIK] (inhibitor, inhibition; pIC50 8.9; human; PMID 23232060)

Ligand: staurosporine